Caption: Schematic of canonical BMP signaling pathway. Binding of BMP ligands promotes dimerization of type I and type II BMP receptors (BMPR). The BMPR-II phosphorylates BMPRI which in turn phosphorylate phosphorylates the downstream effector proteins (Smad1/5/8). The phophorylated Smad1/5/8 forms a complex with Smad4 and translocate from cytoplasm to nucleus and induce the expression of the osteoblast-related genes. Several extracellular protein including Chordin and Noggin, Samd6/7, and smurf anatagonize the BMP signaling pathway. Adapted with permission from ().
Paper: Small Molecule based Musculoskeletal Regenerative Engineering. Kevin W.-H. Lo, et al. Trends Biotechnol. ;32(2):74-81. PMC3992320, F2
Pathway figure: Canonical BMP signaling pathway
